USF2 (Homo sapiens): relations recorded in PhosphoSitePlus

USF2 has its phosphorylation controlled by CDK5 [PMID 21983960, 23186163, 23312004, 24719451, 25238393, 27251275 and 2 more]; GSK3B [PMID 25238393, 27251275, 31013770].